Organism: Prochlorococcus marinus (strain MIT 9211)

Sub-pathway: isopentenyl diphosphate from 1-deoxy-D-xylulose 5-phosphate
Step 2 of 6: 2-C-methyl-D-erythritol 4-phosphate cytidylyltransferase, gene ispD (P9211_04551), UniProt A9BE76, EC 2.7.7.60
  2-C-methyl-D-erythritol 4-phosphate + CTP + H(+) = 4-CDP-2-C-methyl-D-erythritol + diphosphate [RHEA:13429]
  Function: Catalyzes the formation of 4-diphosphocytidyl-2-C-methyl-D-erythritol from CTP and 2-C-methyl-D-erythritol 4-phosphate (MEP).
  Evidence for the pathway: by sequence model
Step 6 of 6: 4-hydroxy-3-methylbut-2-enyl diphosphate reductase, gene ispH (P9211_02911), UniProt A9BDN6, EC 1.17.7.4
  isopentenyl diphosphate + 2 oxidized [2Fe-2S]-[ferredoxin] + H2O = (2E)-4-hydroxy-3-methylbut-2-enyl diphosphate + 2 reduced [2Fe-2S]-[ferredoxin] + 2 H(+) [RHEA:24488]
  dimethylallyl diphosphate + 2 oxidized [2Fe-2S]-[ferredoxin] + H2O = (2E)-4-hydroxy-3-methylbut-2-enyl diphosphate + 2 reduced [2Fe-2S]-[ferredoxin] + 2 H(+) [RHEA:24825]
  Cofactors: [4Fe-4S] cluster
  Function: Catalyzes the conversion of 1-hydroxy-2-methyl-2-(E)-butenyl 4-diphosphate (HMBPP) into a mixture of isopentenyl diphosphate (IPP) and dimethylallyl diphosphate (DMAPP). Acts in the terminal step of the DOXP/MEP pathway for isoprenoid precursor biosynthesis.
  Evidence for the pathway: by sequence model

Pathway: isopentenyl diphosphate biosynthesis via DXP pathway (isoprenoid biosynthesis) in Prochlorococcus marinus (strain MIT 9211).
